Dihydropyrimidinase (gene DPYS, UniProt Q14117, HMDBP00543, locus 8q22); also called DHP, DHPase, Dihydropyrimidine amidohydrolase, Hydantoinase

Organism: Homo sapiens
EC: 3.5.2.2
Location: Cytoplasmic
General function: Involved in hydrolase activity
Specific function: Catalyzes the second step of the reductive pyrimidine degradation, the reversible hydrolytic ring opening of dihydropyrimidines. Can catalyze the ring opening of 5,6-dihydrouracil to N-carbamyl-alanine and of 5,6-dihydrothymine to N-carbamyl-amino isobutyrate.
Domains: Amidohydro_1 (PF01979)

Reactions
Dihydrouracil + Water = Ureidopropionic acid (experimental data; R02269)
Dihydrothymine + Water = Ureidoisobutyric acid (experimental data; R03055)
5,6-Dihydro-5-fluorouracil + Water = alpha-Fluoro-beta-ureidopropionic acid (experimental data; R08227)

Pathways
Beta Ureidopropionase Deficiency (SMP00172); beta-Alanine metabolism (map00410); beta-Alanine metabolism (map00410); Carnosinuria, carnosinemia (SMP00493); Dihydropyrimidinase Deficiency (SMP00178); Drug metabolism - other enzymes (map00983); GABA-Transaminase Deficiency (SMP00351); MNGIE (Mitochondrial Neurogastrointestinal Encephalopathy) (SMP00202); Pantothenate and CoA biosynthesis (map00770); Pyrimidine metabolism (map00240); Pyrimidine metabolism (map00240); UMP Synthase Deficiency (Orotic Aciduria) (SMP00219); Ureidopropionase Deficiency (SMP00492)

Associated metabolites
Ureidopropionic acid; Dihydrouracil; Ureidoisobutyric acid; Dihydrothymine; Water; 5,6-Dihydro-5-fluorouracil; alpha-Fluoro-beta-ureidopropionic acid

Gene Ontology
Biological process: protein homotetramerization; thymine catabolic process; uracil catabolic process; beta-alanine metabolic process; pyrimidine nucleoside catabolic process
Cellular component: cytosol
Function: catalytic activity; hydrolase activity, acting on carbon-nitrogen (but not peptide) bonds; hydrolase activity
Molecular function: dihydropyrimidinase activity; thymine binding; uracil binding; amino acid binding; metal ion binding; zinc ion binding

References
PMID 15489334, PMID 8973361, PMID 9718352